NEK7 (NIMA (never in mitosis gene a)-related kinase 7)
Signalling relations curated in SPIKE. Organism: Homo sapiens.

- Interacts with: NEK6 (Y2H) [PMID 17145710, 17353931]